Automatic matches of the figure's words to Homo sapiens gene names (unchecked): BNIP3, BNIP3L, MTOR, ULK1, RPS6KC1, RPS6KA4, EIF4EBP3, RPS6, EIF4E, ATF4, EIF2A

Caption: Hypoxia-inducible factor HIF-1 promotes BNIP3 and BNIP3L transcription, thereby activating Beclin 1 by disrupting the Bcl-2-Beclin1 complex. Beclin 1 is required for the nucleation of autophagy. The mTOR signaling pathway plays a central role in hypoxia-induced autophagy. Inactivation of mTOR during hypoxia leads to activation of the autophagy-initiating kinase ULK1, which is required for the initiation of autophagy. Translational regulation also plays provital roles in hypoxia-induced autophagy, including mitochondrial autophagy (Mitophagy). Hypoxia inactivates mTOR and thus leads to dephosphorylation of 4E-BPs, which represses cap-dependent translation initiation by sequestering eIF4E. The RPS6 kinase RPS6K is also down-regulated by mTOR inactivation. On the other hand, hypoxia causes ER stress and thus leads to phosphorylation of eIF2α by PERK. Phosphorylation of eIF2α inhibits translation initiation by preventing the eIF2-GTP-tRNA(i)Met ternary complex formation. Other unknown mechanisms (?) of translational regulation during hypoxia remain to be established. Notably, hypoxia induces translation of lysosomal proteins (yellow arrow) and ATF4, which activates LC3-dependent autophagy. The abundance of several translation factors involved in the mTOR and PERK signaling pathways is also regulated by hypoxia. The color represents up-regulated (blue) or down-regulated (red) genes at the translational level.
Paper: Hypoxia Induces Autophagy through Translational Up-Regulation of Lysosomal Proteins in Human Colon Cancer Cells. Ming-Chih Lai, et al. PLoS One. 2016;11(4):e0153627. PMC4831676, Fig 7
Pathway figure: Hypoxia Induces Autophagy through Translational Up-Regulation of Lysosomal Proteins in Human Colon Cancer Cells
